ErbB signaling pathway (SBML model, repository biomodels-net/path2models)

Organism: Homo sapiens
Annotated as: KEGG hsa04012

Model of “ErbB signaling pathway” in “Homo sapiens (human)”
The ErbB family of receptor tyrosine kinases (RTKs) couples binding of extracellular growth factor ligands to intracellular signaling pathways regulating diverse biologic responses, including proliferation, differentiation, cell motility, and survival. Ligand binding to the four closely related members of this RTK family -epidermal growth factor receptor (EGFR, also known as ErbB-1 or HER1), ErbB-2 (HER2), ErbB-3 (HER3), and ErbB-4 (HER4)-induces the formation of receptor homo- and heterodimers and the activation of the intrinsic kinase domain, resulting in phosphorylation on specific tyrosine residues (pY) within the cytoplasmic tail. Signaling effectors containing binding pockets for pY-containing peptides are recruited to activated receptors and induce the various signaling pathways. The Shc- and/or Grb2-activated mitogen-activated protein kinase (MAPK) pathway is a common target downstream of all ErbB receptors. Similarly, the phosphatidylinositol-3-kinase (PI-3K) pathway is directly or indirectly activated by most ErbBs. Several cytoplasmic docking proteins appear to be recruited by specific ErbB receptors and less exploited by others. These include the adaptors Crk, Nck, the phospholipase C gamma (PLCgamma), the intracellular tyrosine kinase Src, or the Cbl E3 ubiquitin protein ligase.
Original Entry
KGML comment: “Creation date: Mar 31, 2009 10:45:40 +0900 (JST)”
KGML version was: 0.71

Compartments: ErbB signaling pathway (size 1)

Species
- Non-small cell lung cancer: symbol qual_Nonsmall_cell_lung_cancer; KEGG hsa05223. Original Kegg Entry Non-small cell lung cancer - Homo sapiens (human)
- GRB2: symbol qual_GRB2; KEGG hsa:2885; GeneID 2885; OMIM:108355; Ensembl ENSG00000177885; UniProt P62993 GRB2; UniProt B0LPF3; hgnc HGNC:4566. Original Kegg Entry Description for “GRB2, ASH, EGFRBP-GRB2, Grb3-3, MST084, MSTP084, NCKAP2”: growth factor receptor-bound protein 2
- ELK1: symbol qual_ELK1; KEGG hsa:2002; GeneID 2002; OMIM:311040; Ensembl ENSG00000126767; UniProt P19419 ELK1; hgnc HGNC:3321. Original Kegg Entry Description for “ELK1”: ELK1, member of ETS oncogene family
- ERBB4: symbol qual_ERBB4; KEGG hsa:2066; GeneID 2066; OMIM:600543; Ensembl ENSG00000178568; UniProt Q15303 ERBB4; hgnc HGNC:3432; EC 2.7.10.1. Original Kegg Entry Description for “ERBB4, HER4, MGC138404, p180erbB4”: v-erb-a erythroblastic leukemia viral oncogene homolog 4 (avian) (EC:2.7.10.1)
- ERBB3: symbol qual_ERBB3; KEGG hsa:2065; GeneID 2065; OMIM:190151; Ensembl ENSG00000065361; UniProt P21860 ERBB3; hgnc HGNC:3431; EC 2.7.10.1. Original Kegg Entry Description for “ERBB3, ErbB-3, HER3, LCCS2, MDA-BF-1, MGC88033, c-erbB-3, c-erbB3, erbB3-S, p180-ErbB3, p45-sErbB3, p85-sErbB3”: v-erb-b2 erythroblastic leukemia viral oncogene homolog 3 (avian) (EC:2.7.10.1)
- STAT5: symbol qual_STAT5; KEGG hsa:6776; KEGG hsa:6777; GeneID 6776; GeneID 6777; OMIM:601511; OMIM:604260; Ensembl ENSG00000126561; Ensembl ENSG00000173757. Original Kegg Entry Description for “STAT5A, MGF, STAT5”: signal transducer and activator of transcription 5A Description for “STAT5B, STAT5”: signal transducer and activator of transcription 5B
- ERBB2: symbol qual_ERBB2; KEGG hsa:2064; GeneID 2064; OMIM:164870; Ensembl ENSG00000141736; UniProt P04626 ERBB2; hgnc HGNC:3430; EC 2.7.10.1. Original Kegg Entry Description for “ERBB2, CD340, HER-2, HER-2/neu, HER2, MLN_19, NEU, NGL, TKR1”: v-erb-b2 erythroblastic leukemia viral oncogene homolog 2, neuro/glioblastoma derived oncogene homolog (avian)
- EGFR: symbol qual_EGFR; KEGG hsa:1956; GeneID 1956; OMIM:131550; Ensembl ENSG00000146648; UniProt P00533 EGFR; hgnc HGNC:3236; EC 2.7.10.1. Original Kegg Entry Description for “EGFR, ERBB, ERBB1, HER1, PIG61, mENA”: epidermal growth factor receptor
- Pancreatic cancer: symbol qual_Pancreatic_cancer; KEGG hsa05212. Original Kegg Entry Pancreatic cancer - Homo sapiens (human)
- mTOR signaling pathway: symbol qual_mTOR_signaling_pathway; KEGG hsa04150. Original Kegg Entry mTOR signaling pathway - Homo sapiens (human)
- Endometrial cancer: symbol qual_Endometrial_cancer; KEGG hsa05213. Original Kegg Entry Endometrial cancer - Homo sapiens (human)
- Ca2+: symbol qual_Ca2; KEGG C00076; CHEBI:29108. Original Kegg Entry Calcium ion All given names: Calcium cation Ca2+ Calcium(2+) Calcium ion Formula: Ca
- Diglyceride: symbol qual_Diglyceride; KEGG C00165; CHEBI:18035. Original Kegg Entry Diglyceride All given names: Diacylglycerol Diglyceride Formula: C5H6O5R2
- Ins(1,4,5)P3: symbol qual_Ins145P3; KEGG C01245; CHEBI:16595. Original Kegg Entry Ins(1,4,5)P3 All given names: D-myo-Inositol 1,4,5-trisphosphate 1D-myo-Inositol 1,4,5-trisphosphate Inositol 1,4,5-trisphosphate Ins(1,4,5)P3 Formula: C6H15O15P3
- GSK3B: symbol qual_GSK3B; KEGG hsa:2932; GeneID 2932; OMIM:605004; Ensembl ENSG00000082701; UniProt P49841 GSK3B; UniProt Q6FI27; hgnc HGNC:4617; EC 2.7.11.26. Original Kegg Entry Description for “GSK3B”: glycogen synthase kinase 3 beta
- EIF4EBP1: symbol qual_EIF4EBP1; KEGG hsa:1978; GeneID 1978; OMIM:602223; Ensembl ENSG00000187840; UniProt Q13541 EIF4EBP1; hgnc HGNC:3288. Original Kegg Entry Description for “EIF4EBP1, 4E-BP1, 4EBP1, BP-1, MGC4316, PHAS-I”: eukaryotic translation initiation factor 4E binding protein 1
- RPS6KB: symbol qual_RPS6KB; KEGG hsa:6198; KEGG hsa:6199; GeneID 6198; GeneID 6199; OMIM:608938; OMIM:608939; Ensembl ENSG00000108443; Ensembl ENSG00000175634. Original Kegg Entry Description for “RPS6KB1, PS6K, S6K, S6K1, STK14A, p70(S6K)-alpha, p70-S6K, p70-alpha”: ribosomal protein S6 kinase, 70kDa, polypeptide 1 (EC:2.7.11.1) Description for “RPS6KB2, KLS, P70-beta, P70-beta-1, P70-beta-2, S6K-beta2, S6K2, SRK, STK14B, p70(S6K)-beta, p70S6Kb”: ribosomal protein S6 kinase, 70kDa, polypeptide 2 (EC:2.7.11.1)
- CDKN1A: symbol qual_CDKN1A; KEGG hsa:1026; GeneID 1026; OMIM:116899; Ensembl ENSG00000124762; UniProt P38936 CDKN1A; UniProt Q6FI05 CDKN1A; hgnc HGNC:1784. Original Kegg Entry Description for “CDKN1A, CAP20, CDKN1, CIP1, MDA-6, P21, SDI1, WAF1, p21CIP1”: cyclin-dependent kinase inhibitor 1A (p21, Cip1)
- CDKN1B: symbol qual_CDKN1B; KEGG hsa:1027; GeneID 1027; OMIM:600778; Ensembl ENSG00000111276; UniProt P46527 CDKN1B; UniProt Q6I9V6; hgnc HGNC:1785. Original Kegg Entry Description for “CDKN1B, CDKN4, KIP1, MEN1B, MEN4, P27KIP1”: cyclin-dependent kinase inhibitor 1B (p27, Kip1)
- MTOR: symbol qual_MTOR; KEGG hsa:2475; GeneID 2475; OMIM:601231; Ensembl ENSG00000198793; UniProt P42345 MTOR; hgnc HGNC:3942; EC 2.7.11.1. Original Kegg Entry Description for “MTOR, FLJ44809, FRAP, FRAP1, FRAP2, RAFT1, RAPT1”: mechanistic target of rapamycin (serine/threonine kinase) (EC:2.7.11.1)
- PAK: symbol qual_PAK; KEGG hsa:10298; KEGG hsa:5058; KEGG hsa:5062; KEGG hsa:5063; KEGG hsa:56924; KEGG hsa:57144; GeneID 10298; GeneID 5058. Original Kegg Entry Description for “PAK4”: p21 protein (Cdc42/Rac)-activated kinase 4 (EC:2.7.11.1) Description for “PAK1, MGC130000, MGC130001, PAKalpha”: p21 protein (Cdc42/Rac)-activated kinase 1 (EC:2.7.11.1) Description for “PAK2, PAK65, PAKgamma”: p21 protein (Cdc42/Rac)-activated kinase 2 (EC:2.7.11.1) Description for “PAK3, CDKN1A, MRX30, MRX47, OPHN3, PAK3beta, bPAK, hPAK3”: p21 protein (Cdc42/Rac)-activated kinase 3 (EC:2.7.11.1) Description for “PAK6, PAK5”: p21 protein (Cdc42/Rac)-activated kinase 6 (EC:2.7.11.1) Description for “PAK7, KIAA1264, MGC26232, PAK5”: p21 protein (Cdc42
- NCK: symbol qual_NCK; KEGG hsa:4690; KEGG hsa:8440; GeneID 4690; GeneID 8440; OMIM:600508; OMIM:604930; Ensembl ENSG00000158092; Ensembl ENSG00000071051. Original Kegg Entry Description for “NCK1, MGC12668, NCK, NCKalpha, nck-1”: NCK adaptor protein 1 Description for “NCK2, GRB4, NCKbeta”: NCK adaptor protein 2
- BAD: symbol qual_BAD; KEGG hsa:572; GeneID 572; OMIM:603167; Ensembl ENSG00000002330; UniProt Q92934 BAD; UniProt Q6FH21 BAD; hgnc HGNC:936. Original Kegg Entry Description for “BAD, BBC2, BCL2L8”: BCL2-associated agonist of cell death
- GAB1: symbol qual_GAB1; KEGG hsa:2549; GeneID 2549; OMIM:604439; Ensembl ENSG00000109458; UniProt Q13480 GAB1; UniProt Q9HA84; hgnc HGNC:4066. Original Kegg Entry Description for “GAB1”: GRB2-associated binding protein 1
- TGFA: symbol qual_TGFA; KEGG hsa:7039; GeneID 7039; OMIM:190170; Ensembl ENSG00000163235; UniProt P01135 TGFA; hgnc HGNC:11765. Original Kegg Entry Description for “TGFA, TFGA”: transforming growth factor, alpha
- MAP2K: symbol qual_MAP2K; KEGG hsa:5609; KEGG hsa:6416; GeneID 5609; GeneID 6416; OMIM:603014; OMIM:601335; Ensembl ENSG00000076984; Ensembl ENSG00000065559. Original Kegg Entry Description for “MAP2K7, Jnkk2, MAPKK7, MKK7, PRKMK7”: mitogen-activated protein kinase kinase 7 (EC:2.7.12.2) Description for “MAP2K4, JNKK, JNKK1, MAPKK4, MEK4, MKK4, PRKMK4, SEK1, SERK1”: mitogen-activated protein kinase kinase 4 (EC:2.7.12.2)
- CBL: symbol qual_CBL; KEGG hsa:23624; KEGG hsa:867; KEGG hsa:868; GeneID 23624; GeneID 867; GeneID 868; OMIM:608453; OMIM:165360. Original Kegg Entry Description for “CBLC, CBL-3, CBL-SL, RNF57”: Cas-Br-M (murine) ecotropic retroviral transforming sequence c Description for “CBL, C-CBL, CBL2, NSLL, RNF55”: Cas-Br-M (murine) ecotropic retroviral transforming sequence Description for “CBLB, Cbl-b, DKFZp686J10223, DKFZp779A0729, DKFZp779F1443, FLJ36865, FLJ41152, RNF56”: Cas-Br-M (murine) ecotropic retroviral transforming sequence b
- NRG3: symbol qual_NRG3; KEGG hsa:10718; GeneID 10718; OMIM:605533; Ensembl ENSG00000185737; UniProt P56975 NRG3; UniProt B9EGV5; UniProt B3KVG8; hgnc HGNC:7999. Original Kegg Entry Description for “NRG3, HRG3, pro-NRG3”: neuregulin 3
- NRG2: symbol qual_NRG2; KEGG hsa:9542; GeneID 9542; OMIM:603818; Ensembl ENSG00000158458; UniProt O14511 NRG2; UniProt F5GZS7; hgnc HGNC:7998. Original Kegg Entry Description for “NRG2, DON1, HRG2, NTAK”: neuregulin 2
- MAPK: symbol qual_MAPK; KEGG hsa:5599; KEGG hsa:5601; KEGG hsa:5602; GeneID 5599; GeneID 5601; GeneID 5602; OMIM:601158; OMIM:602896. Original Kegg Entry Description for “MAPK8, JNK, JNK1, JNK1A2, JNK21B1/2, PRKM8, SAPK1”: mitogen-activated protein kinase 8 Description for “MAPK9, JNK-55, JNK2, JNK2A, JNK2ALPHA, JNK2B, JNK2BETA, PRKM9, SAPK, p54a, p54aSAPK”: mitogen-activated protein kinase 9 (EC:2.7.11.24) Description for “MAPK10, FLJ12099, FLJ33785, JNK3, JNK3A, MGC50974, PRKM10, p493F12, p54bSAPK”: mitogen-activated protein kinase 10 (EC:2.7.11.24)
- CRK: symbol qual_CRK; KEGG hsa:1398; KEGG hsa:1399; GeneID 1398; GeneID 1399; OMIM:164762; OMIM:602007; Ensembl ENSG00000167193; Ensembl ENSG00000099942. Original Kegg Entry Description for “CRK, CRKII”: v-crk sarcoma virus CT10 oncogene homolog (avian) Description for “CRKL”: v-crk sarcoma virus CT10 oncogene homolog (avian)-like
- PTK2: symbol qual_PTK2; KEGG hsa:5747; GeneID 5747; OMIM:600758; Ensembl ENSG00000169398; UniProt Q05397 PTK2; UniProt B4E2N6 PTK2; UniProt Q59GM6; UniProt Q658W2. Original Kegg Entry Description for “PTK2, FADK, FAK, FAK1, FRNK, PPP1R71, pp125FAK”: PTK2 protein tyrosine kinase 2
- SOS: symbol qual_SOS; KEGG hsa:6654; KEGG hsa:6655; GeneID 6654; GeneID 6655; OMIM:182530; OMIM:601247; Ensembl ENSG00000115904; Ensembl ENSG00000100485. Original Kegg Entry Description for “SOS1, GF1, GGF1, GINGF, HGF, NS4”: son of sevenless homolog 1 (Drosophila) Description for “SOS2, FLJ25596”: son of sevenless homolog 2 (Drosophila)
- SHC: symbol qual_SHC; KEGG hsa:25759; KEGG hsa:399694; KEGG hsa:53358; KEGG hsa:6464; GeneID 25759; GeneID 399694; GeneID 53358; GeneID 6464. Original Kegg Entry Description for “SHC2, SCK, SHCB, SLI”: SHC (Src homology 2 domain containing) transforming protein 2 Description for “SHC4, MGC34023, RaLP, SHCD”: SHC (Src homology 2 domain containing) family, member 4 Description for “SHC3, DKFZp686H1544, FLJ45325, N-Shc, NSHC, RAI, SHCC”: SHC (Src homology 2 domain containing) transforming protein 3 Description for “SHC1, FLJ26504, SHC, SHCA”: SHC (Src homology 2 domain containing) transforming protein 1
- PRKC: symbol qual_PRKC; KEGG hsa:5578; KEGG hsa:5579; KEGG hsa:5582; GeneID 5578; GeneID 5579; GeneID 5582; OMIM:176960; OMIM:176970. Original Kegg Entry Description for “PRKCA, AAG6, MGC129900, MGC129901, PKC-alpha, PKCA, PRKACA”: protein kinase C, alpha Description for “PRKCB, MGC41878, PKC-beta, PKCB, PRKCB1, PRKCB2”: protein kinase C, beta Description for “PRKCG, MGC57564, PKC-gamma, PKCC, PKCG, SCA14”: protein kinase C, gamma (EC:2.7.11.13)
- CAMK2: symbol qual_CAMK2; KEGG hsa:815; KEGG hsa:816; KEGG hsa:817; KEGG hsa:818; GeneID 815; GeneID 816; GeneID 817; GeneID 818. Original Kegg Entry Description for “CAMK2A, CAMKA, KIAA0968”: calcium/calmodulin-dependent protein kinase II alpha (EC:2.7.11.17) Description for “CAMK2B, CAM2, CAMK2, CAMKB, MGC29528”: calcium/calmodulin-dependent protein kinase II beta Description for “CAMK2D, CAMKD, DKFZp686G23119, DKFZp686I2288, MGC44911”: calcium/calmodulin-dependent protein kinase II delta (EC:2.7.11.17) Description for “CAMK2G, CAMK, CAMK-II, CAMKG, FLJ16043, MGC26678”: calcium/calmodulin-dependent protein kinase II gamma (EC:2.7.11.17)
- PLCG: symbol qual_PLCG; KEGG hsa:5335; KEGG hsa:5336; GeneID 5335; GeneID 5336; OMIM:172420; OMIM:600220; Ensembl ENSG00000124181; Ensembl ENSG00000197943. Original Kegg Entry Description for “PLCG1, NCKAP3, PLC-II, PLC1, PLC148, PLCgamma1”: phospholipase C, gamma 1 (EC:3.1.4.11) Description for “PLCG2”: phospholipase C, gamma 2 (phosphatidylinositol-specific) (EC:3.1.4.11)
- HBEGF: symbol qual_HBEGF; KEGG hsa:1839; GeneID 1839; OMIM:126150; Ensembl ENSG00000113070; UniProt Q99075 HBEGF; hgnc HGNC:3059. Original Kegg Entry Description for “HBEGF, DTR, DTS, DTSF, HEGFL”: heparin-binding EGF-like growth factor
- NRG1: symbol qual_NRG1; KEGG hsa:3084; GeneID 3084; OMIM:142445; Ensembl ENSG00000157168; UniProt Q02297 NRG1; UniProt A6MW56; UniProt B7Z1D7; UniProt A6MW55. Original Kegg Entry Description for “NRG1, ARIA, GGF, GGF2, HGL, HRG, HRG1, HRGA, MST131, NDF, SMDF”: neuregulin 1
- EREG: symbol qual_EREG; KEGG hsa:2069; GeneID 2069; OMIM:602061; Ensembl ENSG00000124882; UniProt O14944 EREG; UniProt B2RC66 EREG; hgnc HGNC:3443. Original Kegg Entry Description for “EREG, ER”: epiregulin
- BTC: symbol qual_BTC; KEGG hsa:685; GeneID 685; OMIM:600345; Ensembl ENSG00000174808; UniProt P35070 BTC; hgnc HGNC:1121. Original Kegg Entry Description for “BTC”: betacellulin
- Glioma: symbol qual_Glioma; KEGG hsa05214. Original Kegg Entry Glioma - Homo sapiens (human)
- Phosphatidylinositol-3,4,5-trisphosphate: symbol qual_Phosphatidylinositol345trisphosphate; KEGG C05981; CHEBI:16618. Original Kegg Entry 1,2-Diacyl-sn-glycero-3-phospho-(1'-myo-inositol-3',4',5'-bisphosphate) All given names: Phosphatidylinositol-3,4,5-trisphosphate 1-Phosphatidyl-1D-myo-inositol 3,4,5-trisphosphate 1,2-Diacyl-sn-glycero-3-phospho-(1'-myo-inositol-3',4',5'-bisphosphate) Formula: C11H20O22P4R2
- JUN: symbol qual_JUN; KEGG hsa:3725; GeneID 3725; OMIM:165160; Ensembl ENSG00000177606; UniProt P05412 JUN; hgnc HGNC:6204. Original Kegg Entry Description for “JUN, AP-1, AP1, c-Jun”: jun proto-oncogene
- ABL: symbol qual_ABL; KEGG hsa:25; KEGG hsa:27; GeneID 25; GeneID 27; OMIM:189980; OMIM:164690; Ensembl ENSG00000097007; Ensembl ENSG00000143322. Original Kegg Entry Description for “ABL1, ABL, JTK7, bcr/abl, c-ABL, p150, v-abl”: c-abl oncogene 1, non-receptor tyrosine kinase (EC:2.7.10.2) Description for “ABL2, ABLL, ARG, FLJ22224, FLJ31718, FLJ41441”: v-abl Abelson murine leukemia viral oncogene homolog 2 (EC:2.7.10.2)
- PIK3: symbol qual_PIK3; KEGG hsa:23533; KEGG hsa:5290; KEGG hsa:5291; KEGG hsa:5293; KEGG hsa:5294; KEGG hsa:5295; KEGG hsa:5296; KEGG hsa:8503. Original Kegg Entry Description for “PIK3R5, F730038I15Rik, FLJ26116, FOAP-2, P101-PI3K, p101”: phosphoinositide-3-kinase, regulatory subunit 5 Description for “PIK3CA, MGC142161, MGC142163, PI3K, p110-alpha”: phosphoinositide-3-kinase, catalytic, alpha polypeptide Description for “PIK3CB, DKFZp779K1237, MGC133043, P110BETA, PI3K, PI3KBETA, PIK3C1”: phosphoinositide-3-kinase, catalytic, beta polypeptide (EC:2.7.1.153) Description for “PIK3CD, P110DELTA, PI3K, p110D”: phosphoinositide-3-kinase, catalytic, delta polypeptide (EC:2.7.1.153) Description for “PIK3CG, PI3CG, PI3K, PI3Kgamma, PIK3”: p
- AKT: symbol qual_AKT; KEGG hsa:10000; KEGG hsa:207; KEGG hsa:208; GeneID 10000; GeneID 207; GeneID 208; OMIM:611223; OMIM:164730. Original Kegg Entry Description for “AKT3, DKFZp434N0250, PKB-GAMMA, PKBG, PRKBG, RAC-PK-gamma, RAC-gamma, STK-2”: v-akt murine thymoma viral oncogene homolog 3 (protein kinase B, gamma) (EC:2.7.11.1) Description for “AKT1, AKT, MGC99656, PKB, PKB-ALPHA, PRKBA, RAC, RAC-ALPHA”: v-akt murine thymoma viral oncogene homolog 1 Description for “AKT2, PKBB, PKBBETA, PRKBB, RAC-BETA”: v-akt murine thymoma viral oncogene homolog 2
- Calcium signaling pathway: symbol qual_Calcium_signaling_pathway; KEGG hsa04020; GO:0019722. Original Kegg Entry Calcium signaling pathway - Homo sapiens (human)
- MAPK signaling pathway: symbol qual_MAPK_signaling_pathway; KEGG hsa04010. Original Kegg Entry MAPK signaling pathway - Homo sapiens (human)
- SRC: symbol qual_SRC; KEGG hsa:6714; GeneID 6714; OMIM:190090; Ensembl ENSG00000197122; UniProt P12931 SRC; hgnc HGNC:11283; EC 2.7.10.2. Original Kegg Entry Description for “SRC, ASV, SRC1, c-SRC, p60-Src”: v-src sarcoma (Schmidt-Ruppin A-2) viral oncogene homolog (avian)
- NRG4: symbol qual_NRG4; KEGG hsa:145957; GeneID 145957; OMIM:610894; Ensembl ENSG00000169752; UniProt Q8WWG1 NRG4; hgnc HGNC:29862. Original Kegg Entry Description for “NRG4, DKFZp779N0541, DKFZp779N1944, HRG4”: neuregulin 4
- MYC: symbol qual_MYC; KEGG hsa:4609; GeneID 4609; OMIM:190080; Ensembl ENSG00000136997; UniProt P01106 MYC; hgnc HGNC:7553. Original Kegg Entry Description for “MYC, MRTL, bHLHe39, c-Myc”: v-myc myelocytomatosis viral oncogene homolog (avian)
- AREG: symbol qual_AREG; KEGG hsa:374; GeneID 374; OMIM:104640; Ensembl ENSG00000109321; UniProt P15514 AREG; UniProt Q5U026 AREG; hgnc HGNC:651. Original Kegg Entry Description for “AREG, AR, AREGB, CRDGF, MGC13647, SDGF”: amphiregulin
- EGF: symbol qual_EGF; KEGG hsa:1950; GeneID 1950; OMIM:131530; Ensembl ENSG00000138798; UniProt P01133 EGF; UniProt E7EVD2 EGF; hgnc HGNC:3229. Original Kegg Entry Description for “EGF, HOMG4, URG”: epidermal growth factor
- Cell cycle: symbol qual_Cell_cycle; KEGG hsa04110; GO:0000278. Original Kegg Entry Cell cycle - Homo sapiens (human)
- MAPK: symbol qual_MAPK_1; KEGG hsa:5594; KEGG hsa:5595; GeneID 5594; GeneID 5595; OMIM:176948; OMIM:601795; Ensembl ENSG00000100030; Ensembl ENSG00000102882. Original Kegg Entry Description for “MAPK1, ERK, ERK2, ERT1, MAPK2, P42MAPK, PRKM1, PRKM2, p38, p40, p41, p41mapk”: mitogen-activated protein kinase 1 Description for “MAPK3, ERK-1, ERK1, ERT2, HS44KDAP, HUMKER1A, MGC20180, P44ERK1, P44MAPK, PRKM3, p44-ERK1, p44-MAPK”: mitogen-activated protein kinase 3
- MAP2K: symbol qual_MAP2K_1; KEGG hsa:5604; KEGG hsa:5605; GeneID 5604; GeneID 5605; OMIM:176872; OMIM:601263; Ensembl ENSG00000169032; Ensembl ENSG00000126934. Original Kegg Entry Description for “MAP2K1, MAPKK1, MEK1, MKK1, PRKMK1”: mitogen-activated protein kinase kinase 1 (EC:2.7.12.2) Description for “MAP2K2, FLJ26075, MAPKK2, MEK2, MKK2, PRKMK2”: mitogen-activated protein kinase kinase 2 (EC:2.7.12.2)
- BRAF: symbol qual_BRAF; KEGG hsa:369; KEGG hsa:5894; KEGG hsa:673; GeneID 369; GeneID 5894; GeneID 673; OMIM:311010; OMIM:164760. Original Kegg Entry Description for “ARAF, A-RAF, ARAF1, PKS2, RAFA1”: v-raf murine sarcoma 3611 viral oncogene homolog (EC:2.7.11.1) Description for “RAF1, CRAF, NS5, Raf-1, c-Raf”: v-raf-1 murine leukemia viral oncogene homolog 1 Description for “BRAF, B-RAF1, BRAF1, FLJ95109, MGC126806, MGC138284, NS7, RAFB1”: v-raf murine sarcoma viral oncogene homolog B1 (EC:2.7.11.1)
- NRAS: symbol qual_NRAS; KEGG hsa:3265; KEGG hsa:3845; KEGG hsa:4893; GeneID 3265; GeneID 3845; GeneID 4893; OMIM:190020; OMIM:190070. Original Kegg Entry Description for “HRAS, C-BAS/HAS, C-H-RAS, C-HA-RAS1, CTLO, H-RASIDX, HAMSV, HRAS1, K-RAS, N-RAS, RASH1”: v-Ha-ras Harvey rat sarcoma viral oncogene homolog Description for “KRAS, C-K-RAS, K-RAS2A, K-RAS2B, K-RAS4A, K-RAS4B, KI-RAS, KRAS1, KRAS2, NS, NS3, RASK2”: v-Ki-ras2 Kirsten rat sarcoma viral oncogene homolog Description for “NRAS, ALPS4, N-ras, NRAS1, NS6”: neuroblastoma RAS viral (v-ras) oncogene homolog
- undefined: symbol qual_undefined; KEGG hsa:1956. Original Kegg Entry This species is a group, consisting of 2 components: EGFR EGFR

Logical rules
- CAMK2: 
   inputs: PLCG (regulates)
- PRKC: 
   inputs: PLCG (regulates)
- AKT: 
   inputs: PIK3 (regulates)
- undefined: 
   inputs: EGF (activates)
- EGFR: 
   inputs: EGF (activates)
- undefined: 
   inputs: TGFA (activates)
- EGFR: 
   inputs: TGFA (activates)
- undefined: 
   inputs: AREG (activates)
- EGFR: 
   inputs: AREG (activates)
- undefined: 
   inputs: BTC (activates)
- EGFR: 
   inputs: BTC (activates)
- undefined: 
   inputs: BTC (activates)
- ERBB4: 
   inputs: BTC (activates)
- undefined: 
   inputs: HBEGF (activates)
- EGFR: 
   inputs: HBEGF (activates)
- undefined: 
   inputs: HBEGF (activates)
- ERBB4: 
   inputs: HBEGF (activates)
- undefined: 
   inputs: EREG (activates)
- EGFR: 
   inputs: EREG (activates)
- undefined: 
   inputs: EREG (activates)
- ERBB4: 
   inputs: EREG (activates)
- undefined: 
   inputs: NRG1 (activates)
- ERBB3: 
   inputs: NRG1 (activates)
- undefined: 
   inputs: NRG1 (activates)
- ERBB4: 
   inputs: NRG1 (activates)
- undefined: 
   inputs: NRG2 (activates)
- ERBB3: 
   inputs: NRG2 (activates)
- undefined: 
   inputs: NRG2 (activates)
- ERBB4: 
   inputs: NRG2 (activates)
- undefined: 
   inputs: NRG3 (activates)
- ERBB4: 
   inputs: NRG3 (activates)
- undefined: 
   inputs: NRG4 (activates)
- ERBB4: 
   inputs: NRG4 (activates)
- PLCG: 
   inputs: undefined (activates)
- CBL: 
   inputs: undefined (activates)
- STAT5: 
   inputs: undefined (activates)
- CRK: 
   inputs: undefined (activates)
- SHC: 
   inputs: EGFR (activates)
- SRC: 
   inputs: undefined (activates)
- NCK: 
   inputs: undefined (regulates)
- PLCG: 
   inputs: EGFR (activates)
- STAT5: 
   inputs: EGFR (activates)
- CRK: 
   inputs: EGFR (activates)
- SHC: 
   inputs: EGFR (activates)
- SRC: 
   inputs: EGFR (activates)
- GRB2: 
   inputs: EGFR (activates)
- GRB2: 
   inputs: undefined (activates)
- GRB2: 
   inputs: undefined (activates)
- GRB2: 
   inputs: EGFR (activates)
- SHC: 
   inputs: undefined (activates)
- GRB2: 
   inputs: undefined (activates)
- SHC: 
   inputs: undefined (activates)
- GRB2: 
   inputs: undefined (activates)
- PIK3: 
   inputs: ERBB3 (activates)
- SHC: 
   inputs: undefined (activates)
- GRB2: 
   inputs: undefined (activates)
- PIK3: 
   inputs: undefined (activates)
- SHC: 
   inputs: undefined (activates)
- GRB2: 
   inputs: undefined (activates)
- PIK3: 
   inputs: undefined (activates)
- PTK2: 
   inputs: SRC (activates)
- ABL: 
   inputs: CRK (activates)
- PAK: 
   inputs: NCK (activates)
- MAP2K (qual_MAP2K): 
   inputs: PAK (regulates)
- MAPK (qual_MAPK): 
   inputs: MAP2K (qual_MAP2K) (activates)
- JUN: 
   inputs: MAPK (qual_MAPK) (activates)
- ELK1: 
   inputs: MAPK (qual_MAPK) (activates)
- GRB2: 
   inputs: SHC (activates)
- SOS: 
   inputs: GRB2 (activates)
- NRAS: 
   inputs: SOS (activates)
- BRAF: 
   inputs: NRAS (activates)
- MAP2K (qual_MAP2K_1): 
   inputs: BRAF (activates)
- MAPK (qual_MAPK_1): 
   inputs: MAP2K (qual_MAP2K_1) (activates)
- MYC: 
   inputs: MAPK (qual_MAPK_1) (activates)
- ELK1: 
   inputs: MAPK (qual_MAPK_1) (activates)
- STAT5: 
   inputs: ERBB4 (activates)
- GAB1: 
   inputs: GRB2 (activates)
- PIK3: 
   inputs: GAB1 (activates)
- MTOR: 
   inputs: AKT (activates)
- RPS6KB: 
   inputs: MTOR (activates)
- EIF4EBP1: 
   inputs: MTOR (inhibits)
- BAD: 
   inputs: AKT (inhibits)
- GSK3B: 
   inputs: AKT (inhibits)
- CDKN1B: 
   inputs: AKT (inhibits)
- CDKN1A: 
   inputs: AKT (inhibits)